# Transferred to 3.3.2.9 and 3.3.2.10
EC 4.2.1.63
Class: Lyases > Carbon-oxygen lyases > Hydro-lyases

## Comment
- Transferred entry: epoxide hydratase. Now known to comprise two enzymes, microsomal epoxide hydrolase (EC 3.3.2.9) and soluble epoxide hydrolase (EC 3.3.2.10)

## History
- EC 4.2.1.63 created 1972, deleted 1978
